Relations of Homo sapiens TPPP in PhosphoSitePlus, through Pathway Commons

TPPP has its phosphorylation controlled by CDK5 [PMID 15822905, 17693641, 18669648, 19413330, 20363803, 20886841 and 12 more]; MAPK1 [PMID 15822905, 17693641, 18669648, 19413330, 20363803, 20886841 and 10 more]; PRKACA [PMID 17693641, 18220336, 18510355, 18669648, 20068231, 20166139 and 12 more]; ROCK1 [PMID 17693641, 18220336, 18510355, 18669648, 20068231, 20166139 and 12 more].